Kinetic measurements of one enzymatic reaction
Homo sapiens: enzyme, SLC22A1 (O15245). Source: Amino acids in transmembrane helix 1 confer major functional differences between human and mouse orthologs of the polyspecific membrane transporter OCT1 (PMID 35469921).
  - forward direction
Mus musculus: enzyme, Slc22a1 (O08966). Source: Amino acids in transmembrane helix 1 confer major functional differences between human and mouse orthologs of the polyspecific membrane transporter OCT1 (PMID 35469921).
  - forward direction

Reaction: Fenoterol <-> Fenoterol (SABIO-RK)